Probable ATP-dependent RNA helicase YTHDC2 (gene YTHDC2, UniProt Q9H6S0, HMDBP12010, locus 5q22.2)

Organism: Homo sapiens
EC: 3.6.4.13
Domains: YTH (PF04146)

Associated metabolites:
Adenosine triphosphate; Water; ADP; Phosphate

Gene Ontology:
Molecular function: nucleic acid binding; ATP-dependent helicase activity; ATP binding